Automatic matches of the figure's words to Homo sapiens gene names (unchecked): TRPA1, CRLF2, TRPV1

Caption: Schematic depicting the cell types involved in the detection of diverse itch stimuli. DRG neurons (blue; left) innervate the skin and can be activated directly by exogenous or endogenous itch-inducing agents (pruritogens) released by keratinocytes, immune cells or neighboring neuronal afferent endings. However, many of these endogenous compounds also activate keratinocytes and various immune cells. In addition, cross-talk between all three cell types, via release of secreted compounds (for example, via neurogenic inflammation), can further modulate cellular responsiveness and itch pathway output. Distinct subsets of sensory neuron afferents innervate the skin and mediate itch signaling (right). The pruritogen histamine activates neurons via the histamine receptor 1 (H1) that leads to the opening of TRPV1 ion channels (red; top right). The pruritogens BAM8–22 and chloroquine activate neurons via MrgprC11 and MgprA3, respectively, leading to opening of TRPA1 channels (red; middle right). The cytokine TSLP activates neurons via TSLPR, which leads to the opening of TRPA1 channels (red; bottom right). The activation of TRPV1 or TRPA1 leads to neuronal depolarization, action potential firing and the transmission of itch signals from the periphery to the CNS. See for a complete list of pruritogens and receptors implicated in itch.
Paper: Why we scratch an itch: the molecules, cells and circuits of itch. Diana M Bautista, et al. Nat Neurosci. 2014 Feb;17(2):175-182. PMC4364402, F1
Pathway figure: Schematic depicting the cell types involved in the detection of diverse itch stimuli
